MNXR187166: reaction in the MetaNetX namespace

Reaction: a 1-octadecanoyl 2-acyl-glycerolipid + 2 H(+) + 2 Reduced-ferredoxins + O2 = 2 Oxidized-ferredoxins + a 1-[(9Z)-octadecenoyl]-2-acyl-glycerolipid + 2 H2O
Mass and charge balanced.

The same reaction in each source database:
- ModelSEED rxn46936: O2 + 2 H+ + 2 Reduced-ferredoxins + 1-stearoyl-2-acyl-glycerolipids = 2 H2O + 2 Oxidized-ferredoxins + 1-oleoyl-2-acyl-glycerolipids
